PTS system beta-glucoside-specific EIIBCA component (bglF, b3722, UniProt P08722); also called EIIBCA-Bgl, EII-Bgl, Beta-glucoside-specific phosphotransferase enzyme IIB component, PTS system beta-glucoside-specific EIIB component, Beta-glucoside permease IIC component, PTS system beta-glucoside-specific EIIC component, Beta-glucoside-specific phosphotransferase enzyme IIA component, PTS system beta-glucoside-specific EIIA component

Organism: Escherichia coli K-12 MG1655
EC: 2.7.1.-
Location: Cell inner membrane; Multi-pass membrane protein
General function: Involved in protein-N(PI)-phosphohistidine-sugar phosphotransferase activity
Specific function: Acts as both a kinase and a phosphatase on BglG

Reactions:
Protein EIIB N(pi)-phospho-L-histidine/cysteine + Sucrose => protein EIIB + sugar phosphate (PMID 22102590)
Protein N(pi)-phospho-L-histidine + Sugar <=> Protein histidine + Sugar phosphate (R03076)
Protein EIIA N(pi)-phospho-L-histidine + protein EIIB => protein EIIA + protein EIIB N(pi)-phospho-L-histidine/cysteine

Pathways:
Amino sugar and nucleotide sugar metabolism (ec00520); Ascorbate and aldarate metabolism (ec00053); Fructose and mannose metabolism (ec00051); Galactose metabolism (ec00052); Glycolysis / Gluconeogenesis (ec00010); Metabolic pathways (eco01100); Microbial metabolism in diverse environments (ec01120); Pentose phosphate pathway (ec00030); Phosphotransferase system (PTS) (ec02060); Starch and sucrose metabolism (ec00500)

Metabolites:
Arbutin 6-phosphate; b-D-Glucose; Cellobiose-6-phosphate; Phosphoenolpyruvic acid; Pyruvic acid; Salicin; Sucrose

Gene Ontology:
Component: cell part; integral to membrane; intrinsic to membrane; membrane; membrane part
Function: carbohydrate transmembrane transporter activity; cation transmembrane transporter activity; cation:sugar symporter activity; ion transmembrane transporter activity; protein-N(PI)-phosphohistidine-sugar phosphotransferase activity; solute:cation symporter activity; substrate-specific transmembrane transporter activity; sugar:hydrogen symporter activity; transmembrane transporter activity; transporter activity
Process: carbohydrate transport; establishment of localization; phosphoenolpyruvate-dependent sugar phosphotransferase system; transport

References:
PMID 9278503, PMID 3309161, PMID 7686882, PMID 15919996, PMID 16738553, PMID 3034860